Glycerophospholipid metabolism in Corynebacterium efficiens (strain DSM 44549 / YS-314 / AJ 12310 / JCM 11189 / NBRC 100395)

Class: Membrane lipid metabolism

Member: Glycerol-3-phosphate dehydrogenase [NAD(P)+], gene gpsA (CE1430), UniProt Q8FPR0, EC 1.1.1.94
  dihydroxyacetone phosphate + NADH + H(+) => sn-glycerol 3-phosphate + NAD(+) [RHEA:11092]
  dihydroxyacetone phosphate + NADPH + H(+) => sn-glycerol 3-phosphate + NADP(+) [RHEA:11096]
  Location: Cytoplasm
  Evidence for the pathway: by sequence model
